Organism: Bos taurus
Source: iPTMnet
Note: the organism is that of the substrates

Substrates (phosphorylation sites) (9):
- H1-2 (H1.2 linker histone, cluster member): S104 (UniProt); PMID 3134256
- H1-1 (H1.1 linker histone, cluster member): S107 (UniProt); PMID 3134256
- H1-3 (H1.3 linker histone, cluster member): S105 (UniProt); PMID 3134256
- GAP43 (growth associated protein 43): S41 (UniProt); PMID 2140056
- MARCKS (myristoylated alanine rich protein kinase C substrate): S158 (UniProt); S162 (UniProt); S166 (UniProt); S169 (UniProt); PMID 2473066
- PFKFB2 (6-phosphofructo-2-kinase/fructose-2,6-biphosphatase 2): T476 (UniProt); PMID 2846551
- NRGN (neurogranin): S36 (UniProt); PMID 1824695
- PLCB1 (phospholipase C beta 1): S887 (UniProt); PMID 2211670
- MPZ (myelin protein zero): S210 (UniProt); S233 (UniProt); S243 (UniProt); PMID 1700069

Enzyme: PKC
